Tricarboxylic acid cycle in Prochlorococcus marinus (strain MIT 9515)

Class: Carbohydrate metabolism

Sub-pathway: oxaloacetate from (S)-malate (quinone route)
Step 1 of 1: Probable malate:quinone oxidoreductase, gene mqo (P9515_04801), UniProt A2BV78, EC 1.1.5.4
  (S)-malate + a quinone = a quinol + oxaloacetate [RHEA:46012]
  Cofactors: FAD
  Evidence for the pathway: by sequence model
